TEX10 (Homo sapiens): relations recorded in Comparative Toxicogenomics Database
Pathway Commons computed the links between genes from records about chemicals. Many just mean that two genes share a chemical or a treatment in the cited papers.

TEX10 has its expression controlled by FGF2 [PMID 37664457]; INS [PMID 28628672]; PPARA [PMID 19710929].
TEX10 has its state changed by OGA.
TEX10 is affected by 17beta-estradiol [PMID 31614463]; 2-palmitoylglycerol [PMID 37199045]; 3-isobutyl-1-methyl-7H-xanthine [PMID 28628672]; CGP 52608 [PMID 28238834]; Delta(9)-tetrahydrocannabinol [PMID 29691375]; FR900359 [PMID 37730182]; N(alpha)-methyl-L-tryptophan [PMID 31054353]; aflatoxin B1 [PMID 22100608, 27153756]; all-trans-retinoic acid [PMID 33167477]; atrazine [PMID 22378314]; benzo[a]pyrene [PMID 22228805, 27901495, 32234424]; bisphenol A [PMID 28628672, 37567409]; caffeine [PMID 35688186]; cobalt dichloride [PMID 19376846, 24386269]; copper(II) sulfate [PMID 19549813]; cyclosporin A [PMID 20106945, 25562108]; dexamethasone [PMID 28628672]; enzyme inhibitor [PMID 23301498]; hydrogen peroxide [PMID 20044591]; indometacin [PMID 28628672]; ivermectin [PMID 32959892]; pirinixic acid [PMID 19710929]; ribonucleotide; silicon dioxide [PMID 25895662]; tert-butyl hydroperoxide [PMID 15336504].
TEX10 is affected by thimerosal [PMID 27188386]; valproic acid [PMID 25979313]; vorinostat [PMID 27188386].
TEX10 is in a complex with RORA.